Organism: Chloroflexus sp. Y-400-fl
Source: RegPrecise 3
Regulator type: Transcription factor
Regulation mode: repressor
Size: 1 genes in 1 operons
Method: comparative genomics reconstruction; positions are relative to the first gene's start codon

Regulated operons:
- nrdJ2. Site: ACACTAGATATAGTAT at -137 (score 5.4). Genes: nrdJ2 (Chy400_1894): Ribonucleotide reductase of class II (coenzyme B12-dependent) (EC 1.17.4.1).

Regulon: NrdR regulon
Biological process: Deoxyribonucleotide biosynthesis
Effector: Deoxyribonucleotides
Regulator family: NrdR
Regulator locus tag: Chy400_3685
Regulog: NrdR - Chloroflexia
